MNXR199365: reaction in the MetaNetX namespace

Reaction: 6-diazo-5-oxo-L-norleucine + a 6-diazo-5-oxo-L-norleucyl-[6-diazo-5-oxo-L-norleucine-carrier protein] = 6-diazo-5-oxo-L-norleucyl-6-diazo-5-oxo-L-norleucine + a holo-[6-diazo-5-oxo-L-norleucine-carrier protein] + H(+)
Mass and charge balanced.
Compounds:
- 6-diazo-5-oxo-L-norleucine (MNXM1364093; chebi:183231), C6H9N3O3, charge 0, SMILES [N-]=[N+]=CC(=O)CC[C@H]([NH3+])C(=O)[O-]
- a 6-diazo-5-oxo-L-norleucyl-[6-diazo-5-oxo-L-norleucine-carrier protein] (MNXM1562849; metacycM:DON-DON-Carrier-Proteins), C20H33N6O10PS*2, charge 0, SMILES [*]N[C@@H](COP(=O)([O-])OCC(C)(C)[C@@H](O)C(=O)NCCC(=O)NCCSC(=O)[C@@H]([NH3+])CCC(=O)C=[N+]=[N-])C([*])=O
- 6-diazo-5-oxo-L-norleucyl-6-diazo-5-oxo-L-norleucine (MNXM1559520; metacycM:CPD-24749), C12H16N6O5, charge 0, SMILES [N-]=[N+]=CC(=O)CC[C@H](NC(=O)[C@@H]([NH3+])CCC(=O)C=[N+]=[N-])C(=O)[O-]
- a holo-[6-diazo-5-oxo-L-norleucine-carrier protein] (MNXM1563183; metacycM:holo-DON-Carrier-Proteins), C14H25N3O8PS*2, charge -1, SMILES [*]N[C@@H](COP(=O)([O-])OCC(C)(C)[C@@H](O)C(=O)NCCC(=O)NCCS)C([*])=O
- H(+) (MNXM1; mnx:PROTON), H, charge 1, SMILES [H+]

The same reaction in each source database:
- MetaCyc RXN-22521: 6-diazo-5-oxo-L-norleucine + a 6-diazo-5-oxo-L-norleucyl-[6-diazo-5-oxo-L-norleucine-carrier protein] => 6-diazo-5-oxo-L-norleucyl-6-diazo-5-oxo-L-norleucine + a holo-[6-diazo-5-oxo-L-norleucine-carrier protein] + H+
